# alpha-terpinene synthase
EC 4.2.3.115
Class: Lyases > Carbon-oxygen lyases > Acting on phosphates
Systematic name: geranyl-diphosphate diphosphate-lyase (cyclizing, alpha-terpinene-forming)

Reaction
  geranyl diphosphate = alpha-terpinene + diphosphate

Reactions in KEGG
  Geranyl diphosphate <=> alpha-Terpinene + Diphosphate (R09970)

Substrates
  geranyl diphosphate

Products
  alpha-terpinene; diphosphate

Comment
  The enzyme has been characterized from Dysphania ambrosioides (American wormseed). Requires Mg2+. Mn2+ is less effective. The enzyme will also use (3R)-linalyl diphosphate. The reaction involves a 1,2-hydride shift. The 1-pro-S hydrogen of geranyl diphosphate is lost.

History
  EC 4.2.3.115 created 2012

References
  Poulose AJ and Croteau R. gamma-Terpinene synthetase: a key enzyme in the biosynthesis of aromatic monoterpenes. Arch Biochem Biophys 191:400-11 (1978) PMID:736574
  LaFever RE and Croteau R. Hydride shifts in the biosynthesis of the p-menthane monoterpenes alpha-terpinene, gamma-terpinene, and beta-phellandrene. Arch Biochem Biophys 301:361-6 (1993) PMID:8460944
